Reaction: paspaline (MNXM1100318) + Reduced flavin (MNXM728242) + O2 (MNXM735438) = terpendole E (MNXM1100324) + Flavin (MNXM729101) + H2O (WATER)
Not balanced or not checked.
Compounds:
- paspaline (MNXM1100318; chebi:181371), C28H39NO2, charge 0, SMILES CC(C)(O)[C@@H]1CC[C@]2(C)[C@H](CC[C@@]3(C)[C@H]2CC[C@H]2CC4=C(NC5=C4C=CC=C5)[C@@]23C)O1
- Reduced flavin (MNXM728242; seedM:cpd21035), C12H11N4O2*, charge 0, SMILES [*]N1C2=CC(C)=C(C)C=C2NC2C(=O)NC(=O)N=C21
- O2 (MNXM735438; chebi:15379), O2, charge 0, SMILES O=O
- terpendole E (MNXM1100324; chebi:138863), C28H39NO3, charge 0, SMILES CC(C)(O)[C@@H]1C[C@@H](O)[C@]2(C)[C@H](CC[C@@]3(C)[C@H]2CC[C@H]2CC4=C(NC5=CC=CC=C54)[C@@]23C)O1
- Flavin (MNXM729101; seedM:cpd11630), C12H9N4O2*, charge 0, SMILES [*]N1C2=CC(C)=C(C)C=C2N=C2C(=O)NC(=O)N=C21
- H2O (WATER; mnx:WATER), H2O, charge 0, SMILES [H]O[H]

The same reaction in each source database:
- ModelSEED: O2 + Reduced flavin + Paspaline = H2O + H+ + Flavin + Terpendole E

Names: paspaline, NADPH:oxygen oxidoreductase

Source identifiers: ModelSEED rxn41533
MetaNetX MNXR184103
